Curated chemical-gene interactions, Comparative Toxicogenomics Database
Organism: organism not stated

The compound results in decreased activity of protein:
- CACNA1C, CACNA1H, HCN2, KCNA5 (PMID 23261645)

Compound: jasplakinolide (MeSH C057531)
